Curated chemical-gene interactions, Comparative Toxicogenomics Database
Organism: organism not stated

Interactions in context:
- the compound binds to and results in decreased activity of HTR2C protein (PMID 19733155)

Compound: 8-(5-(5-amino-2,4-dimethoxyphenyl)-5-oxopentyl)-1,3,8-triazaspiro(4.5)decane-2,4-dione (MeSH C107821)
